Reference intervals for blood concentrations of folate-related biomarkers in early pregnancy among pregnant women in Qingdao
Reference intervals for blood concentrations of folate-related biomarkers in early pregnancy among pregnant women in Qingdao. Xueteng Ding, et al. BMC Pregnancy Childbirth. 2026;26(NA). PMC13041134, F1

Folate metabolism pathway diagram
